A KEGG ortholog group

## Functional classification
- KEGG Orthology (KO) > Not Included in Pathway or Brite > Unclassified: metabolism > Enzymes with EC numbers

This ortholog is 7-methyl-GTP pyrophosphatase.
KEGG ortholog K25422
Symbol: yceF
EC: 3.6.1.-

## Genes in model organisms
- Escherichia coli K-12 MG1655: yceF
- Pseudomonas aeruginosa PAO1: PA2972

## Cross-references
- COG: COG0424

## References
- Tchigvintsev A et al. Biochemical and structural studies of conserved Maf proteins revealed nucleotide pyrophosphatases with a preference for modified nucleotides. Chem Biol 20:1386-98 (2013) doi:10.1016/j.chembiol.2013.09.011
